MNXR165631: dolichylphosphate-glucose phosphodiesterase

Reaction: D-glucose + a di-trans,poly-cis-dolichyl phosphate = a di-trans,poly-cis-dolichyl beta-D-glucosyl phosphate + H2O
Not balanced or not checked.
Compounds:
- D-glucose (MNXM1364061; chebi:4167), C6H12O6, charge 0, SMILES OC[C@H]1OC(O)[C@H](O)[C@@H](O)[C@@H]1O
- a di-trans,poly-cis-dolichyl phosphate (MNXM1560871; rheaP:19498)
- a di-trans,poly-cis-dolichyl beta-D-glucosyl phosphate (MNXM1560875; rheaP:19502)
- H2O (WATER; mnx:WATER), H2O, charge 0, SMILES [H]O[H]
EC numbers: 3.1.4.48 (dolichylphosphate-glucose phosphodiesterase)

The same reaction in each source database:
- Rhea 13857: a di-trans,poly-cis-dolichyl beta-D-glucosyl phosphate + H2O = a di-trans,poly-cis-dolichyl phosphate + D-glucose + H(+)
